Pathway figure: Oxidative stress at low levels can induce clustered DNA lesions leading to NHEJ mediated mutations
Paper: Oxidative stress at low levels can induce clustered DNA lesions leading to NHEJ mediated mutations. Vyom Sharma, et al. Oncotarget. 2016 May 3;7(18):25377-25390. PMC5041911, F6
Candidate Mus musculus genes, from OCR of the figure and alias matching: oh, ap, Ssb

Caption: Oxidative stress and hydroxyl radicals can be produced in cells due to a variety of endogenous and exogenous factors. H2O2 even at low concentrations can react with Fe2+ that is weakly associated with the N7 of guanine (RTGR sequence; Fenton's reaction), leading to base damages and sugar lesions. The formation of more than one hydroxyl radical by closely spaced Fe2+ ions or the redox recycling process or during replication due to loose DNA structure may damage the DNA in proximity to form OCDLs. OCDLs can be converted to DSBs with complex DNA ends during the repair process. Since OCDLs can cause complex DNA ends, they may be repaired primarily by NHEJ (Ku70-, LIGIV-, and DNA-PKcs). However, the error-prone NHEJ repair pathway, while trying to repair these DSBs, may introduce mutations in the genome. Thus, the genomic instability produced may play relevant roles in the etiology of a wide variety of human diseases including cancer, chronic inflammation-related disorders, neuro-degeneration and aging.
